Zatorsky2006_p53_Model5 (BioModels BIOMD0000000156)

Organism: Homo sapiens
Publication: PMID 16773083
Annotated as: KEGG hsa04115, GO:0030330

The model reproduces time profile of p53 and Mdm2 as depicted in Fig 6B of the paper for Model 5. Results obtained using MathSBML.

Compartments: cell (size 1) BTO:0000093

Species
- p53: symbol x; initial 0.02; UniProt P04637 TP53
- Mdm2: symbol y; initial 0.2; UniProt Q00987 MDM2
- precursor Mdm2: symbol y0; initial 0.5

Reactions
1. p53 production: (nothing) => p53
   rate = compartment * Theta * x * psi
   GO:0006412
2. Mdm2 dependent p53 degradation: p53 => (nothing)
   modifier: Mdm2 (raises the rate)
   rate = compartment * alpha_xy * y * x
   GO:0042176
3. p53 dependent Mdm2 precursor production: (nothing) => precursor Mdm2
   modifier: p53 (raises the rate)
   rate = compartment * beta_y * x * psi
   GO:0006351
4. Mdm2 synthesis from precursor: precursor Mdm2 => Mdm2
   rate = compartment * alpha_0 * y0
   GO:0006412
5. Mdm2 degradation: Mdm2 => (nothing)
   rate = compartment * alpha_y * y
   GO:0044257

Parameters
psi = 1; alpha_x = 0; alpha_xy = 3.7; beta_y = 1.5; alpha_y = 0.9; alpha_0 = 1.1; Theta = 2